dynorphin (1-13)
Homo sapiens, Comparative Toxicogenomics Database, MeSH C026843

Dynorphin (1-13) results in increased expression of protein:
- PRL (PMID 9862779)

Interactions in context:
- nalmefene inhibits the reaction [dynorphin (1-13) results in increased expression of PRL protein] (PMID 9862779)
